3-hydroxy-1,2-didehydro-2,3-dihydrotabersonine reductase
Rhea reaction RHEA:55388

Enzyme classification: EC 1.1.99.41, 3-hydroxy-1,2-didehydro-2,3-dihydrotabersonine reductase
Equation: (3R)-3-hydroxy-2,3-dihydrotabersonine + A = (3R)-1,2-didehydro-3-hydroxy-2,3-dihydrotabersonine + AH2
Left side:
- (3R)-3-hydroxy-2,3-dihydrotabersonine [(3R)-3-hydroxy-2,3-dihydrotabersoninium]: CHEBI:138461; formula C21H27N2O3, charge 1; SMILES CC[C@]12C=CC[NH+]3CC[C@@]4(c5ccccc5N[C@H]4[C@@](O)(C(=O)OC)C1)[C@@H]32
- A [hydrogen acceptor]: CHEBI:13193; formula R, charge 0; SMILES *
Right side:
- (3R)-1,2-didehydro-3-hydroxy-2,3-dihydrotabersonine [(3R)-1,2-didehydro-3-hydroxy-2,3-dihydrotabersoninium]: CHEBI:138462; formula C21H25N2O3, charge 1; SMILES CC[C@]12C=CC[NH+]3CC[C@]4(C(=Nc5ccccc54)[C@@](O)(C(=O)OC)C1)[C@@H]32
- AH2 [hydrogen donor]: CHEBI:17499; formula H2R, charge 0; SMILES [H]*[H]
Reaction SMILES (left to right): CC[C@]12C=CC[NH+]3CC[C@@]4(C5=C(C=CC=C5)N[C@H]4[C@@](O)(C(=O)OC)C1)[C@@H]32.*>>CC[C@]12C=CC[NH+]3CC[C@]4(C(=NC5=C4C=CC=C5)[C@@](O)(C(=O)OC)C1)[C@@H]32.[H]*[H]
Status: approved, chemically balanced.
Cross-references: MetaCyc RXN-18621; KEGG R11802

Enzymes curated in Swiss-Prot (1 proteins, 1 organisms):
- Catharanthus roseus (Madagascar periwinkle) (Vinca rosea): T3R, 16-methoxy-2,3-dihydro-3-hydroxytabersonine synthase (A0A161CAI1; experimental; PMID:25918424)

Literature: PMID:25918424
